MNXR179913: R_Lipid_synthesis_c

Reaction: 1466 1,2,3-tri-(9Z-octadecenoyl)-glycerol (MNXM1107758) + 373 trihexadecanoylglycerol (MNXM22187) + 1035 Glyceroltrilinolate (MNXM525995) + 157 Glyceroltrilinoleate (MNXM525996) + 34 Glyceroltripalmitoleate (MNXM525997) + 93 Glyceroltristearate (MNXM525998) = 1000 lipids (MNXM96591)
Not balanced or not checked.
Compounds:
- 1,2,3-tri-(9Z-octadecenoyl)-glycerol (MNXM1107758; chebi:53753), C57H104O6, charge 0, SMILES CCCCCCCC/C=C\CCCCCCCC(=O)OCC(COC(=O)CCCCCCC/C=C\CCCCCCCC)OC(=O)CCCCCCC/C=C\CCCCCCCC
- trihexadecanoylglycerol (MNXM22187; chebi:77393), C51H98O6, charge 0, SMILES CCCCCCCCCCCCCCCC(=O)OCC(COC(=O)CCCCCCCCCCCCCCC)OC(=O)CCCCCCCCCCCCCCC
- Glyceroltrilinolate (MNXM525995; seedM:cpd29863)
- Glyceroltrilinoleate (MNXM525996; seedM:cpd29864)
- Glyceroltripalmitoleate (MNXM525997; seedM:cpd29867)
- Glyceroltristearate (MNXM525998; seedM:cpd29868)
- lipids (MNXM96591; seedM:cpd16817)

The same reaction in each source database:
- ModelSEED rxn31596 (R_Lipid_synthesis_c): 1.466 Glycerol trioleate + 0.373 glycerol tripalmitate + 1.035 Glyceroltrilinolate + 0.157 Glyceroltrilinoleate + 0.034 Glyceroltripalmitoleate + 0.093 Glyceroltristearate = lipids
